Organism: Pseudomonas aeruginosa PAO1
Location: Periplasm
General function: Involved in catalytic activity
Specific function: Endopeptidase that degrades small peptides of less than 7 kDa, such as glucagon and insulin

## Metabolites
Water

## Gene Ontology
Function: binding; catalytic activity; cation binding; endopeptidase activity; hydrolase activity; ion binding; metal ion binding; metalloendopeptidase activity; peptidase activity; peptidase activity, acting on L-amino acid peptides; transition metal ion binding; zinc ion binding
Process: macromolecule metabolic process; metabolic process; protein metabolic process; proteolysis

Protein: Protease 3 (ptrA, PA2808); also called Pitrilysin, Protease III, Protease pi